Data on one enzyme class from the literature (BRENDA) (part 2 of 5)

Cofactors:
- ATP; Corynebacterium glutamicum [Omumasaba 2005]
- NAD+; Kluyveromyces lactis, Arabidopsis thaliana [Verho 2002, Marri 2005]
- NAD+ (NADP+ and NAD+ react with the enzyme at the same catalytic site); Spinacia oleracea [Yonuschot 1970]
- NAD+ (Vmax/Km for NADP+ is 33fold higher compared to Vmax/Km for NAD+); Saccharolobus solfataricus [Jones 1995]
- NAD+ (activity with NADP+ is about 50fold higher than that determined for NAD+); Saccharolobus solfataricus [Russo 1995]
- NAD+ (activity with NADP+ is higher than with NAD+); Spinacia oleracea, Methanothermobacter thermautotrophicus [Iadarola 1983, Zeikus 1977]
- NAD+ (cofactor); Pyrococcus woesei, Methanothermus fervidus, Methanothermobacter thermautotrophicus, Spinacia oleracea [Zwickl 1990, Fabry 1987, Zeikus 1977, Yonuschot 1970, Baalmann 1995]
- NAD+ (does also accept NAD+ but to a lower degree than NADP+); Spinacia oleracea [Fermani 2007]
- NAD+ (optimum stimulation of NADPH-dependent dehydrogenase activity is achieved on incubation of the NADH-specific enzyme with dithiothreitol and NADPH, or dithiothreitol and a 1,3-diphosphoglycerate generating system); Tetradesmus obliquus [O'Brien 1977]
- NAD+ (reaction stoichiometry of 8:1 for both coenzymes and substrates, formation of the characteristic Racker band upon binding of either NADP+ or NAD+ to the apoenzyme); Spinacia oleracea [Zapponi 1983]
- NAD+ (reversible conversion of the NADH-linked enzyme, EC 1.2.1.12, into a form which preferentially uses NADPH as coenzyme in response to cysteine and 1,3-diphosphoglycerate); Tetradesmus obliquus [O'Brien 1976]
- NAD+ (the highest activity is almost equal for NADP+ and NAD+, whereas the affinity for NADP+ is higher than that for NAD+); Sulfurisphaera tokodaii [Ito 2012]
- NADH; Chlamydomonas reinhardtii, Synechococcus elongatus PCC 7942 = FACHB-805, Corynebacterium glutamicum [Graciet 2004, Kitatani 2006a, Omumasaba 2005, Erales 2011]
- NADH (greater specificity for NADPH than for NADH); Chlamydomonas reinhardtii [Graciet 2003]
- NADH (the residues Thr33 and Ser188 are involved in NADPH over NADH selectivity); Spinacia oleracea [Sparla 2004]
- NADP+; Kluyveromyces lactis, Arabidopsis thaliana, Arthrospira platensis, Nicotiana tabacum, Pisum sativum, Galdieria sulphuraria, Clostridium acetobutylicum, Thermococcus kodakarensis, Bacillus subtilis, Triticum aestivum, Oryza sativa [Verho 2002, Marri 2005, Bolychevtseva 2007, Hald 2008, Negi 2008, Oesterhelt 2007, Guo 2011, Lee 2013, Matsubara 2011, Wang 2013, Corpas 2021, Khan 2020]
- NADP+ (NADP+ and NAD+ react with the enzyme at the same catalytic site); Spinacia oleracea [Yonuschot 1970]
- NADP+ (Vmax/Km for NADP+ is 33fold higher compared to Vmax/Km for NAD+); Saccharolobus solfataricus [Jones 1995]
- NADP+ (activity is specific for NADP+ as an electron acceptor); Methanococcus maripaludis [Yu 1994]
- NADP+ (cofactor); Pyrococcus woesei, Methanothermus fervidus, Euglena gracilis, Methanobacterium bryantii, Spinacia oleracea, Zea mays, Thermoproteus tenax, Dianthus chinensis, Saccharolobus solfataricus, Pisum sativum, Mus musculus, Synechococcus elongatus PCC 7942 = FACHB-805, Phaseolus vulgaris, Tetradesmus obliquus, Chlamydomonas reinhardtii, Auxenochlorella pyrenoidosa, Porphyridium purpureum, Hordeum vulgare, Sinapis alba, Methanothermobacter thermautotrophicus, Ankistrodesmus braunii [Zwickl 1990, Fabry 1987, Grissom 1975, Biro 1990, Wolosiuk 1990, Ferri 1990, Levy 1989, Fabry 1988, Gowri 1989, Hensel 1987, Ferri 1987, Croxdale 1987, Russo 1995, Iadarola 1986, Wolosiuk 1986, Ripamonti 2001, Maciozek 1987, Wolosiuk 1985, Ravid 1983, Iadarola 1983, Zapponi 1983, Udvardy 1982, Mve Akamba 1981, Wara-Aswapati 1980, Horrum 1980]
- NADP+ (cofactor); further papers [Woodrow 1979a, O'Brien 1976, O'Brien 1977, Cerff 1979a, Woodrow 1979b, Lonergan 1978, Cerff 1979b, Cerff 1978a, Huber 1978, Wolosiuk 1978, Ferri 1978, Cerff 1978b, Zeikus 1977, Ziegler 1976, Yonuschot 1970, Cerff 1978c, Buchanan 1978, Trost 1993, Scagliarini 1993, Baalmann 1995, Wolosiuk 1976, Theiss-Seuberling 1975, Gibbs 1955]
- NADP+ (isoform GapB shows slight activity with NADP+. The activity is about 7-8 times less than NAD+-dependent GAPDH activity of isoform GapA); Bacillus anthracis [Matta 2010]
- NADP+ (optimum stimulation of NADPH-dependent dehydrogenase activity is achieved on incubation of the NADH-specific enzyme with dithiothreitol and NADPH, or dithiothreitol and a 1,3-diphosphoglycerate generating system); Tetradesmus obliquus [O'Brien 1977]
- NADP+ (preferred cofactor); Spinacia oleracea [Fermani 2007]
- NADP+ (reaction stoichiometry of 8:1 for both coenzymes and substrates, formation of the characteristic Racker band upon binding of either NADP+ or NAD+ to the apoenzyme); Spinacia oleracea [Zapponi 1983]
- NADP+ (reversible conversion of the NADH-linked enzyme, EC 1.2.1.12, into a form which preferentially uses NADPH as coenzyme in response to cysteine and 1,3-diphosphoglycerate); Tetradesmus obliquus [O'Brien 1976]
- NADP+ (the highest activity is almost equal for NADP+ and NAD+, whereas the affinity for NADP+ is higher than that for NAD+); Sulfurisphaera tokodaii [Ito 2012]
- NADP+ (uses NADP+ in preference to NAD+); Saccharolobus solfataricus [Fleming 1998]
- NADP+ cofactor; Sinapis alba [Martin 1986]
- NADPH; Spinacia oleracea, Chlamydomonas reinhardtii, Pisum sativum, Synechococcus elongatus PCC 7942 = FACHB-805, Synechococcus sp., Triticum aestivum, Corynebacterium glutamicum, Asterionella formosa [Levy 1989, Graciet 2004, Anderson 2005, Camara-Artigas 2006, Kitatani 2006a, Kitatani 2006b, Chernyadev 2006, Lebreton 2006, Omumasaba 2005, Sparla 2005, Mekhalfi 2014]
- NADPH (greater specificity for NADPH than for NADH); Chlamydomonas reinhardtii [Graciet 2003]
- NADPH (in the gluconeogenic direction, the enzyme shows a strong preference for NADPH, and only negligible activity is detected with NADH); Sulfurisphaera tokodaii [Ito 2012]
- NADPH (preferred cofactor); Chlamydomonas reinhardtii [Erales 2011]
- NADPH (the residues Thr33 and Ser188 are involved in NADPH over NADH selectivity); Spinacia oleracea [Sparla 2004]

Metals and ions:
- sulfate; Synechococcus elongatus PCC 7942 = FACHB-805 [Kitatani 2006a]

Activators (+):
- activation being dependent on oligomer dissociating to give protomers. The activation/dissociation process may be brought about by nucleotide binding, by sulfur bridge reduction or modification and by depression of hydrophobic interactions; Phaseolus vulgaris [Wara-Aswapati 1980]
- addition of organic solvents miscible in water to the activation process enhance the specific activity, cosolvents added during catalysis lower the rate of substrate conversion; Spinacia oleracea [Wolosiuk 1985]
- complete light activation at 100 W*m-2 photosynthetically active radiation; Zea mays [Scagliarini 1993]
- complete light activation at 25 W*m-2 photosynthetically active radiation; Spinacia oleracea [Scagliarini 1993]
- effect of an activator on the enzyme is selectively enhanced by either dithiothreitol-reduced thioredoxin-f or a cosolvent, and is inhibited by spermine; Spinacia oleracea [Wolosiuk 1986]
- enzyme is present throughout the life cycle of the plants, inactive enzyme is converted during greening to an active state by light either via enzyme effectors or via the ferredoxin-thioredoxin system; Hordeum vulgare [Buchanan 1978]
- light activation of the enzyme within leaf chloroplast appears to be modulated by mediators which are reduced by photosynthetic electron flow from the photosystem I reaction center; Pisum sativum [Mve Akamba 1981]
- no influence on activity is observed on assaying of the enzyme with 5 mM substrate and 0.5 mM co-substrate with 1 mM ATP, ADP, AMP, D-glucose 6-phosphate, D-fructose 6-phosphate, galactose 1-phosphate, D-glucose 1-phosphate or coenzyme A in either the glycolytic or gluconeogenic reaction; Sulfurisphaera tokodaii [Ito 2012]
- the enzyme requires a high ratio of substrate to phosphate for activation. Mg2+ inhibits light activation of enzymes in intact chloroplasts. The substrate:phosphate ratio in the chloroplast may modulate enzyme activation in the light; Hordeum vulgare [Huber 1978]
- the light-induced activation of GAPDH is not associated with the presence of ATP; Arthrospira platensis [Bolychevtseva 2007]
- 1,3-diphosphoglycerate (stimulates); Spinacia oleracea [Wolosiuk 1986]
- 1,3-diphosphoglycerate (the role of the reduction of the enzyme in vivo is to increase its sensitivity towards the activator 1,3-bisphosphoglycerate. The actual activation and aggregation state of the enzyme in chloroplasts in light is regulated by the concentration of 1,3-diphosphoglycerate as activator in the stroma and its actual activity by the availability of 1,3-diphosphoglycerate as substrate); Spinacia oleracea [Baalmann 1995]
- 2-mercaptoethanol (activation); Synechococcus elongatus PCC 7942 = FACHB-805 [Udvardy 1982]
- ATP (activation); Euglena gracilis, Phaseolus vulgaris, Spinacia oleracea [Grissom 1975, Wara-Aswapati 1980, Trost 1993, Wolosiuk 1976]
- ATP (activation in absence of NAD+, no activation in presence of NAD+); Spinacia oleracea [Baalmann 1995]
- ATP (high concentrations required for stimulation, activation by ATP is unlikely of physiological significance); Tetradesmus obliquus [Woodrow 1979a]
- Br- (0.6 M, maximal stimulation); Spinacia oleracea [Wolosiuk 1990]
- cholate (activation); Phaseolus vulgaris [Wara-Aswapati 1980]
- Cl- (1.0 M, maximal stimulation); Spinacia oleracea [Wolosiuk 1990]
- Cl3CCOO- (0.24 M, maximal stimulation); Spinacia oleracea [Wolosiuk 1990]
- ClO4- (0.08 M, maximal stimulation); Spinacia oleracea [Wolosiuk 1990]
- cysteine (required for maximal activity); Pisum sativum [Gibbs 1955]
- dithiothreitol; Spinacia oleracea [Baalmann 1995]
- dithiothreitol (activation); Synechococcus elongatus PCC 7942 = FACHB-805, Phaseolus vulgaris, Tetradesmus obliquus [Udvardy 1982, Wara-Aswapati 1980, Woodrow 1979a]
- dithiothreitol (activation by dithiothreitol + NADPH); Spinacia oleracea [Ziegler 1976]
- dithiothreitol (full activation with 50 mM dithiothreitol); Galdieria sulphuraria [Oesterhelt 2007]
- dithiothreitol (the rate of induction of NADH-dependent activity by dithiothreitol increases hyperbolically with respect to NADPH concentration, implying that NADPH has more than a stabilising role in the activating process); Tetradesmus obliquus [Woodrow 1979b]
- dithiothreitol (the role of the reduction of the enzyme in vivo is to increase its sensitivity towards the activator 1,3-bisphosphoglycerate); Spinacia oleracea [Wolosiuk 1978]
- dithiothreitol (when ATP is also present, the induced enzyme is stabilized); Tetradesmus obliquus [Woodrow 1979a]
- DTT (activates); Asterionella formosa [Mekhalfi 2014]
- Ferredoxin (enzyme is present throughout the life cycle of the plants, inactive enzyme is converted during greening to an active state by light either via enzyme effectors or via the ferredoxin-thioredoxin system); Hordeum vulgare [Buchanan 1978]
- glutathione (required for maximal activity); Pisum sativum [Gibbs 1955]
- glycerate 1,3-bisphosphate (most effective on a molar basis in stimulating NADPH-activity of dark chloroplast extracts and purified enzyme); Spinacia oleracea [Trost 1993]
- GSH (activates in the physiological concentration range 0.1-2 mM); Synechococcus elongatus PCC 7942 = FACHB-805 [Udvardy 1982]
- I- (0.35 M, maximal stimulation); Spinacia oleracea [Wolosiuk 1990]
- NADP+ (activates); Asterionella formosa [Mekhalfi 2014]
- NADP+ (activation); Spinacia oleracea [Trost 1993, Wolosiuk 1976]
- NADP+ (activation in absence of NAD+, no activation in presence of NAD+); Spinacia oleracea [Baalmann 1995]
- NADPH (activation); Phaseolus vulgaris, Spinacia oleracea [Wara-Aswapati 1980, Trost 1993, Wolosiuk 1976]
- NADPH (activation in absence of NAD+, no activation in presence of NAD+); Spinacia oleracea [Baalmann 1995]
- phosphate (stimulates); Spinacia oleracea [Wolosiuk 1986, Trost 1993]
- SCN- (0.05 M, maximal stimulation); Spinacia oleracea [Wolosiuk 1990]
- thioredoxin (enzyme is activated by thioredoxin that is reduced either photochemically with ferredoxin and ferredoxin-thioredoxin reductase or chemically with dithiothreitol); Spinacia oleracea [Wolosiuk 1978]
- thioredoxin (enzyme is present throughout the life cycle of the plants, inactive enzyme is converted during greening to an active state by light either via enzyme effectors or via the ferredoxin-thioredoxin system); Hordeum vulgare [Buchanan 1978]

Inhibitors (-):
- the activity of the GAPDH-CP12 complex is not affected by addition of bovine serum albumin, Rubisco, EC 4.1.1.39, or phosphoribulokinase, PRK EC 2.7.1.19. Incubation of GAPDH alone with NADPH, DTT or NADP has no effect on its activity; Asterionella formosa [Mekhalfi 2014]
- 3-phospho-D-glyceroyl phosphate; Sulfurisphaera tokodaii [Ito 2012]
- 6-Hydroxydopamine; Oryctolagus cuniculus [Min 2007]
- chloroplast protein CP12 (the chloroplast protein CP12 behaves as a negative regulator of GAPDH activity); Chlamydomonas reinhardtii [Lebreton 2006]
- CP-12; Chlamydomonas reinhardtii [Erales 2011]
- Cu2+ (inhibition is reversed by EDTA); Pisum sativum [Gibbs 1955]
- cystamine (inhibitory when the enzyme is activated by effectors); Spinacia oleracea [Wolosiuk 1976]
- DL-glyceraldehyde 3-phosphate; Sulfurisphaera tokodaii [Ito 2012]
- GAPDH segregator (GAPDH segregator, GAPDS, stimulates insulin signaling by segregating the tetrameric GAPDH into monomers, and thereby suppresses the intrinsic GAPDH activation of phosphoinositide's phosphatase activity); Oryctolagus cuniculus [Min 2007]
- GAPDH segregator (GAPDS stimulates insulin signaling by segregating the tetrameric GAPDH into monomers, and thereby suppresses the intrinsic GAPDH activation of phosphoinositide's phosphatase activity); Caenorhabditis elegans [Min 2007]
- H2O2 (rapid reversible deactivation of untreated and GSH-treated enzyme preparation, GSH reverses the inhibition); Synechococcus elongatus PCC 7942 = FACHB-805 [Udvardy 1982]
- iodoacetamide; Pisum sativum, Arthrospira platensis [Gibbs 1955, Bolychevtseva 2007]
- iodoacetate (preincubation with glyceraldehyde-phosphate, 10fold molar excess over iodoacetate, prevents inactivation); Spinacia oleracea [Ferri 1978]
- NAD+; Sulfurisphaera tokodaii [Ito 2012]
- NAD+ (a regulatory disulfide between Cys359 and Cys358 of the C-terminal extension of GapB does form in presence of oxidized thioredoxin. This covalent modification is required for the NAD+-dependent association into higher oligomers and inhibition of the NADPH-dependent activity); Spinacia oleracea [Sparla 2002]
- NAD+ (promotes association of the enzyme protomer of 160000 Da into a regulatory conformer of 600000 Da with low NADPH activity during dark deactivation); Spinacia oleracea [Trost 1993]
- NADH (strong inhibition with excess co-substrate s observed and no activity is observed with over 2 mM NADH); Sulfurisphaera tokodaii [Ito 2012]
- NADP+; Sulfurisphaera tokodaii [Ito 2012]
- NADPH (NADPH can inhibit GAPDH in complex with chloroplast protein CP12 in the presence of NADP+ reductase ferredoxin-NADP+ reductase, FNR, EC 1.18.1.1, because FNR is inhibited by NADPH. NADPH can also directly inhibit GAPDH. In crude extracts, glyceraldehyde-3-phosphate dehydrogenase can be inhibited by NADPH under oxidizing conditions. DTT reactivates the enzyme. The addition of commercial FNR from Spinacia oleracea inhibits GAPDH activity by 40% under oxidizing conditions when NADPH is present, and the effect is abolished by the addition of DTT); Asterionella formosa [Mekhalfi 2014]
- NADPH (strong inhibition with excess co-substrate s observed and no activity is observed with over 2 mM NADPH); Sulfurisphaera tokodaii [Ito 2012]
- NaHS; Arabidopsis thaliana [Corpas 2021]
- sulfite (non-competitive inhibitor with respect to both NADPH and 3-phosphoglycerate); Spinacia oleracea [Ziegler 1976]
- thioredoxin (a regulatory disulfide between Cys359 and Cys358 of the C-terminal extension of GapB does form in presence of oxidized thioredoxin. This covalent modification is required for the NAD+-dependent association into higher oligomers and inhibition of the NADPH-dependent activity); Spinacia oleracea [Sparla 2002]

Enzyme: EC 1.2.1.13: glyceraldehyde-3-phosphate dehydrogenase (NADP+) (phosphorylating).

References:
[Zwickl 1990] Zwickl, P.; Fabry, S.; Bogedain, C.; Haas, A.; Hensel, R. Glyceraldehyde-3-phosphate dehydrogenase from the hyperthermophilic archaebacterium Pyrococcus woesei: characterization of the enzyme, cloning and sequencing of the gene, and expression in Escherichia coli (1990), J. Bacteriol., 172, 4329-4338.
[Fabry 1987] Fabry, S.; Hensel, R. Purification and characterization of D-glyceraldehyde-3-phosphate dehydrogenase from the thermophilic archaebacterium Methanothermus fervidus (1987), Eur. J. Biochem., 165, 147-155.
[Martin 1986] Martin, W.; Cerff, R. Prokaryotic features of a nucleus-encoded enzyme. cDNA sequences for chloroplast and cytosolic glyceraldehyde-3-phosphate dehydrogenase from mustard (Sinapis alba) (1986), Eur. J. Biochem., 159, 323-331.
[Grissom 1975] Grissom, F.E.; Kahn, J.S. Glyceraldehyde-3-phosphate dehydrogenases from Euglena gracilis. Purification and physical and chemical characterization (1975), Arch. Biochem. Biophys., 171, 444-458.
[Biro 1990] Biro, J.; Fabry, S.; Dietmaier, W.; Bogedain, C.; Hensel, R. Engineering thermostability in archaebacterial glyceraldehyde-3-phosphate dehydrogenase. Hints for the important role of interdomain contacts in stabilizing protein conformation (1990), FEBS Lett., 275, 130-134.
[Wolosiuk 1990] Wolosiuk, R.A.; Stein, M. Modulation of spinach chloroplast NADP-glyceraldehyde-3-phosphate dehydrogenase by chaotropic anions (1990), Arch. Biochem. Biophys., 279, 70-77.
[Ferri 1990] Ferri, G.; Stoppini, M.; Meloni, M.L.; Zapponi, M.C.; Iadarola, P. Chloroplast glyceraldehyde-3-phosphate dehydrogenase (NADP): amino acid sequence of the subunits from isoenzyme I and structural relationship with isoenzyme II (1990), Biochim. Biophys. Acta, 1041, 36-42.
[Levy 1989] Levy, L.M.; Betts, G.F Stereospecificity of C4 nicotinamide hydrogen transfer of the NADP-dependent glyceraldehyde-3-phosphate dehydrogenase (1989), Biochim. Biophys. Acta, 997, 331-333.
[Fabry 1988] Fabry, S.; Lehmacher, A.; Bode, W.; Hensel, R. Expression of the glyceraldehyde-3-phosphate dehydrogenase gene from the extremely thermophilic archaebacterium Methanothermus fervidus in E. coli. Enzyme purification, crystallization, and preliminary crystal data (1988), FEBS Lett., 237, 213-217.
[Gowri 1989] Gowri, G.; Campbell, W.H. cDNA clones for corn leaf NADH:nitrate reductase and chloroplast NAD(P)+:glyceraldehyde-3-phosphate dehydrogenase (1989), Plant Physiol., 90, 792-798.
[Hensel 1987] Hensel, R.; Laumann, S.; Lang, J.; Heumann, H.; Lottspeich, F. Characterization of two D-glyceraldehyde-3-phosphate dehydrogenases from the extremely thermophilic archaebacterium Thermoproteus tenax (1987), Eur. J. Biochem., 170, 325-333.
[Ferri 1987] Ferri, G.; Stoppini, M.; Iadarola, P.; Zapponi, M.C.; Galliano, M.; Minchiotti, L. Structural characterization of the subunit of spinach chloroplast glyceraldehyde-3-phosphate dehydrogenase (NADP) (1987), Biochim. Biophys. Acta, 915, 149-156.
[Croxdale 1987] Croxdale, J.G.; Pappas, T. Activity of glyceraldehyde-3-phosphate dehydrogenase-NADP in developing leaves of light-grown Dianthus chinensis (1987), Plant Physiol., 84, 1427-1430.
[Russo 1995] Russo, A.D.; Rullo, R.; Masullo, M.; Ianniciello, G.; Arcari, P.; Bocchini, V. Glyceraldehyde 3-phosphate dehydrogenase in the hyperthermophilic archaeon Sulfolobus solfataricus: characterization and significance in glucose metabolism (1995), Biochem. Mol. Biol. Int., 36, 123-135.
[Iadarola 1986] Iadarola, P.; Bonferoni, C.; Ferri, G.; Stoppini, M.; Zapponi, M.C. Reversed-phase high-performance liquid chromatographic separation and partial structural characterization of chloroplast glyceraldehyde-3-phosphate dehydrogenase (1986), J. Chromatogr., 359, 423-432.
[Wolosiuk 1986] Wolosiuk, R.A.; Hertig, C.M.; Busconi, L. Activation of spinach chloroplast NADP-linked glyceraldehyde-3-phosphate dehydrogenase by concerted hysteresis (1986), Arch. Biochem. Biophys., 246, 1-8.
[Ripamonti 2001] Ripamonti, F.S.; Sabatino, P.; Zanotti, G.; Scagliarini, S.; Sparla, F.; Trost, P. Crystal structure of the non-regulatory A(4) isoform of spinach chloroplast glyceraldehyde-3-phosphate dehydrogenase complexed with NADP+ (2001), J. Mol. Biol., 314, 527-542.
[Maciozek 1987] Maciozek, J.; Anderson, L.E. Changing kinetic properties of the two-enzyme phosphoglycerate kinase/NADP-linked glyceraldehyde-3-phosphate dehydrogenase couple from pea chloroplast during photosynthetic induction (1987), Biochim. Biophys. Acta, 892, 185-190.
[Wolosiuk 1985] Wolosiuk, R.A.; Corley, E.; Crawford, N.A.; Buchanan, B.B. Dual effects of organic solvents on chloroplast phosphoribulokinase (1985), FEBS Lett., 189, 212-216.
[Ravid 1983] Ravid, K.; Lavie, L.; Gershon, D. The presence of NADPH-glyceraldehyde 3-phosphate oxidoreductase in macrophages (1983), FEBS Lett., 162, 107-111.
[Iadarola 1983] Iadarola, P.; Zapponi, M.C.; Ferri, G. Molecular forms of chloroplast glyceraldehyde-3-P-dehydrogenase (1983), Experientia, 39, 50-52.
[Zapponi 1983] Zapponi, M.C.; Berni, R.; Iadarola, P.; Ferri, G. Spinach chloroplast glyceraldehyde-3-phosphate dehydrogenase (NADP). Formation of complexes with coenzymes and substrates (1983), Biochim. Biophys. Acta, 744, 260-264.
[Udvardy 1982] Udvardy, J.; Balogh, A.; Farkas, G.L. Modulation of glyceraldehyde-3-phosphate dehydrogenase in Anacystis nidulans (1982), Arch. Microbiol., 133, 2-5.
[Mve Akamba 1981] Mve Akamba, L.; Anderson, L.E. Light modulation of glyceraldehyde-3-phosphate dehydrogenase and glucose-6-phosphate dehydrogenase by photosynthetic electron flow in pea chloroplasts (1981), Plant Physiol., 67, 197-200.
[Wara-Aswapati 1980] Wara-Aswapati, O.; Kemble, R.J.; Bradbeer, J.W. Activation of glyceraldehyde-phosphate dehydrogenase (NADP) and phosphoribulokinase in Phaseolus vulgaris leaf extracts involves the dissociation of oligomers (1980), Plant Physiol., 66, 34-39.
[Horrum 1980] Horrum, M.A.; Schwartzbach, S.D. Nutritional regulation of organelle biogenesis in Euglena. Repression of chlorophyl and NADP-glyceraldehyde-3-phosphate dehydrogenase (1980), Plant Physiol., 65, 382-386.
[Woodrow 1979a] Woodrow, S.; Powls, R. Glyceraldehyde 3-phosphate dehydrogenase of Scenedesmus obliquus. The effect of ATP on the dithiothreitol-promoted induction of NADPH-dependent activity (1979), Arch. Microbiol., 120, 177-180.
[O'Brien 1976] O'Brien, M.J.; Easterby, J.S.; Powls, R. Algal glyceraldehyde-3-phosphate dehydrogenases. Conversion of the NADH-linked enzyme of Scenedesmus obliquus into a form which preferentially uses NADPH as coenzyme (1976), Biochim. Biophys. Acta, 449, 209-223.
[O'Brien 1977] O'Brien, M.J.; Easterby, J.S.; Powls, R. Glyceraldehyde-3-phosphate dehydrogenase of Scenedesmus obliquus. Effects of dithiothreitol and nucleotide on coenzyme specificity (1977), Biochim. Biophys. Acta, 481, 348-358.
[Cerff 1979a] Cerff, R. Quaternary structure of higher plant glyceraldehyde-3-phosphate dehydrogenases (1979), Eur. J. Biochem., 94, 243-247.
[Woodrow 1979b] Woodrow, S.; O'Brien, M.J.; Easterby, J.S.; Powls, R. Glyceraldehyde-3-phosphate dehydrogenase of Scenedesmus obliquus. A kinetic analysis of the effects of nucleotide and dithiothreitol on the production of NADPH-dependent activity (1979), Eur. J. Biochem., 98, 425-430.
[Lonergan 1978] Lonergan, T.A.; Sargent, M.L. Regulation of the photosynthesis rhythm in Euglena gracilis. I. Carbonic anhydrase and glyceraldehyde-3-phosphate dehydrogenase do not regulate the photosynthesis rhythm (1978), Plant Physiol., 61, 150-153.
[Cerff 1979b] Cerff, R.; Chambers, S.E. Subunit structure of higher plant glyceraldehyde-3-phosphate dehydrogenases (EC 1.2.1.12 and EC 1.2.1.13) (1979), J. Biol. Chem., 254, 6094-6098.
[Cerff 1978a] Cerff, R.; Chambers, S.E. Glyceraldehyde-3-phosphate dehydrogenase (NADP) from Sinapis alba L. Isolation and electrophoretic characterization of isoenzymes (1978), Hoppe-Seyler's Z. Physiol. Chem., 359, 769-772.
[Huber 1978] Huber, S.C. Substrates and inorganic phosphate control: the light activation of NADP-glyceraldehyde-3-phosphate dehydrogenase and phosphoribulokinase in barley (Hordeum vulgare) chloroplasts (1978), FEBS Lett., 92, 12-16.
[Wolosiuk 1978] Wolosiuk, R.A.; Buchanan, B.B. Activation of chloroplast NADP-linked glyceraldehyde-3-phosphate dehydrogenase by ferredoxin/thioredoxin system (1978), Plant Physiol., 61, 669-671.
[Ferri 1978] Ferri, G.; Comerio, G.; Iadarola, P.; Zapponi, M.C.; Speranza, M.L. Subunit structure and activity of glyceraldehyde-3-phosphate dehydrogenase from spinach chloroplasts (1978), Biochim. Biophys. Acta, 522, 19-31.
[Cerff 1978b] Cerff, R. Glyceraldehyde-3-phosphate dehydrogenase (NADP) from Sinapis alba: steady state kinetics (1978), Phytochemistry, 17, 2061-2067.
[Zeikus 1977] Zeikus, J.G.; Fuchs, G.; Kenealy, W.; Thauer, R.K. Oxidoreductases involved in cell carbon synthesis of Methanobacterium thermoautotrophicum (1977), J. Bacteriol., 132, 604-613.
[Ziegler 1976] Ziegler, I.; Marewa, A.; Schoepe, E. Action of sulphite on the substrate kinetics of chloroplastic NADP-dependent glyceraldehyde-3-phosphate dehydrogenase (1976), Phytochemistry, 15, 1627-1632.
[Yonuschot 1970] Yonuschot, G.R.; Ortwerth, B.J.; Koeppe, O.J. Purification and properties of a nicotinamide adenine dinucleotide phosphate-requiring glyceraldehyde 3-phosphate dehydrogenase from spinach leaves (1970), J. Biol. Chem., 245, 4193-4198.
[Cerff 1978c] Cerff, R. Glyceraldehyde-3-phosphate dehydrogenase (NADP) from Sinapis alba L. (1978), Plant Physiol., 61, 369-372.
[Buchanan 1978] Buchanan, B.B.; Crawford, N.A.; Wolosiuk, R.A. Ferredoxin/thioredoxin system functions with effectors in activation of NADP-glyceraldehyde 3-phosphate dehydrogenase of barley seedlings (1978), Plant Sci. Lett., 12, 257-264.
[Trost 1993] Trost, P.; Scagliarini, S.; Valenti, V.; Pupillo, P. Activation of spinach chloroplast glyceraldehyde 3-phosphate dehydrogenase: effect of glycerate 1,3-bisphosphate (1993), Planta, 190, 320-326.
[Scagliarini 1993] Scagliarini, S.; Trost, P.; Pupillo, P.; Valenti, V. Light activation and molecular-mass changes of NAD(P)-glyceraldehyde 3-phosphate dehydrogenase of spinach and maize leaves (1993), Planta, 190, 313-319.
[Baalmann 1995] Baalmann, E.; Backhausen, J.E.; Rak, C.; Vetter, S.; Scheibe, R. Reductive modification and nonreductive activation of purified spinach chloroplast NADP-dependent glyceraldehyde-3-phosphate dehydrogenase (1995), Arch. Biochem. Biophys., 324, 201-208.
[Wolosiuk 1976] Wolosiuk, R.A.; Buchanan, B.B. Studies on the regulation of chloroplast NADP-linked glyceraldehyde-3-phosphate dehydrogenase (1976), J. Biol. Chem., 251, 6456-6461.
[Theiss-Seuberling 1975] Theiss-Seuberling, H.B. Tagesablauf der NADP-abhaengigen Glycerinaldehyde-3-phosphat-Dehydrogenase in synchroner Kultur der einzelligen Gruenalge Ankistrodesmus braunii und seine beeinflussbarkeit durch Roentgenstrahlen und Hemmstoffe der Proteinsynthese (1975), Arch. Microbiol., 104, 139-146.
[Gibbs 1955] Gibbs, M. TPN triosephosphate dehydrogenase from plant tissue (1955), Methods Enzymol., 1, 411-415.
[Verho 2002] Verho, R.; Richard, P.; Jonson, P.H.; Sundqvist, L.; Londesborough, J.; Penttila, M. Identification of the first fungal NADP-GAPDH from Kluyveromyces lactis (2002), Biochemistry, 41, 13833-13838.
[Graciet 2003] Graciet, E.; Lebreton, S.; Camadro, J.M.; Gontero, B. Characterization of native and recombinant A4 glyceraldehyde 3-phosphate dehydrogenase. Kinetic evidence for confromation changes upon association with the small protein CP12 (2003), Eur. J. Biochem., 270, 129-136.
[Graciet 2004] Graciet, E.; Mulliert, G.; Lebreton, S.; Gontero, B. Involvement of two positively charged residues of Chlamydomonas reinhardtii glyceraldehyde-3-phosphate dehydrogenase in the assembly process of a bi-enzyme complex involved in CO2 assimilation (2004), Eur. J. Biochem., 271, 4737-4744.
[Sparla 2002] Sparla, F.; Pupillo, P.; Trost, P. The C-terminal extension of glyceraldehyde-3-phosphate dehydrogenase subunit B acts as an autoinhibitory domain regulated by thioredoxins and nicotinamide adenine dinucleotide (2002), J. Biol. Chem., 277, 44946-44952.
[Marri 2005] Marri, L.; Sparla, F.; Pupillo, P.; Trost, P. Co-ordinated gene expression of photosynthetic glyceraldehyde-3-phosphate dehydrogenase, phosphoribulokinase, and CP12 in Arabidopsis thaliana (2005), J. Exp. Bot., 56, 73-80.
[Sparla 2004] Sparla, F.; Fermani, S.; Falini, G.; Zaffagnini, M.; Ripamonti, A.; Sabatino, P.; Pupillo, P.; Trost, P. Coenzyme site-directed mutants of photosynthetic A4-GAPDH show selectively reduced NADPH-dependent catalysis, similar to regulatory AB-GAPDH inhibited by oxidized thioredoxin (2004), J. Mol. Biol., 340, 1025-1037.
[Anderson 2005] Anderson, L.E.; Gatla, N.; Carol, A.A. Enzyme co-localization in pea leaf chloroplasts: glyceraldehyde-3-P dehydrogenase, triose-P isomerase, aldolase and sedoheptulose bisphosphatase (2005), Photosynth. Res., 83, 317-328.
[Camara-Artigas 2006] Camara-Artigas, A.; Hirasawa, M.; Knaff, D.B.; Wang, M.; Allen, J.P. Crystallization and structural analysis of GADPH from Spinacia oleracea in a new form (2006), Acta Crystallogr. Sect. F, 62, 1087-1092.
[Kitatani 2006a] Kitatani, T.; Nakamura, Y.; Wada, K.; Kinoshita, T.; Tamoi, M.; Shigeoka, S.; Tada, T. Structure of NADP-dependent glyceraldehyde-3-phosphate dehydrogenase from Synechococcus PCC7942 complexed with NADP (2006), Acta Crystallogr. Sect. F, 62, 315-319.
[Kitatani 2006b] Kitatani, T.; Nakamura, Y.; Wada, K.; Kinoshita, T.; Tamoi, M.; Shigeoka, S.; Tada, T. Structure of apo-glyceraldehyde-3-phosphate dehydrogenase from Synechococcus PCC7942 (2006), Acta crystallogr. Sect. F, 62, 727-730.
[Chernyadev 2006] Chernyadev, I.I.; Monakhova, O.F. Activity of NADP-dependent glyceraldehyde-phosphate dehydrogenase and phosphoenolpyruvate carboxylase in wheat leaves under water stress (2006), Appl. Biochem. Microbiol., 42, 312-319.
[Lebreton 2006] Lebreton, S.; Andreescu, S.; Graciet, E.; Gontero, B. Mapping of the interaction site of CP12 with glyceraldehyde-3-phosphate dehydrogenase from Chlamydomonas reinhardtii. Functional consequences for glyceraldehyde-3-phosphate dehydrogenase (2006), FEBS J., 273, 3358-3369.
[Omumasaba 2005] Omumasaba, C.A.; Okai, N.; Inui, M.; Yukawa, H. Corynebacterium glutamicum glyceraldehyde-3-phosphate dehydrogenase isoforms with opposite, ATP-dependent regulation (2005), J. Mol. Microbiol. Biotechnol., 8, 91-103.
[Min 2007] Min, J.; Kyung Kim, Y.; Cipriani, P.G.; Kang, M.; Khersonsky, S.M.; Walsh, D.P.; Lee, J.Y.; Niessen, S.; Yates, J.R.; Gunsalus, K.; Piano, F.; Chang, Y.T. Forward chemical genetic approach identifies new role for GAPDH in insulin signaling (2007), Nat. Chem. Biol., 3, 55-59.
[Sparla 2005] Sparla, F.; Zaffagnini, M.; Wedel, N.; Scheibe, R.; Pupillo, P.; Trost, P. Regulation of photosynthetic GAPDH dissected by mutants (2005), Plant Physiol., 138, 2210-2219.
[Bolychevtseva 2007] Bolychevtseva, Y.V.; Terekhova, I.V.; Roegner, M.; Karapetyan, N.V. Effects of oxygen and photosynthesis carbon cycle reactions on kinetics of P700 redox transients in cyanobacterium Arthrospira platensis cells (2007), Biochemistry, 72, 275-281.
[Hald 2008] Hald, S.; Nandha, B.; Gallois, P.; Johnson, G.N. Feedback regulation of photosynthetic electron transport by NADP(H) redox poise (2008), Biochim. Biophys. Acta, 1777, 433-440.
[Negi 2008] Negi, S.S.; Carol, A.A.; Pandya, S.; Braun, W.; Anderson, L.E. Co-localization of glyceraldehyde-3-phosphate dehydrogenase with ferredoxin-NADP reductase in pea leaf chloroplasts (2008), J. Struct. Biol., 161, 18-30.
[Oesterhelt 2007] Oesterhelt, C.; Klocke, S.; Holtgrefe, S.; Linke, V.; Weber, A.P.; Scheibe, R. Redox regulation of chloroplast enzymes in Galdieria sulphuraria in view of eukaryotic evolution (2007), Plant Cell Physiol., 48, 1359-1373.
[Fermani 2007] Fermani, S.; Sparla, F.; Falini, G.; Martelli, P.L.; Casadio, R.; Pupillo, P.; Ripamonti, A.; Trost, P. Molecular mechanism of thioredoxin regulation in photosynthetic A2B2-glyceraldehyde-3-phosphate dehydrogenase (2007), Proc. Natl. Acad. Sci. USA, 104, 11109-11114.
[Guo 2011] Guo, Z.P.; Zhang, L.; Ding, Z.Y.; Wang, Z.X.; Shi, G.Y. Improving ethanol productivity by modification of glycolytic redox factor generation in glycerol-3-phosphate dehydrogenase mutants of an industrial ethanol yeast (2011), J. Ind. Microbiol. Biotechnol., 38, 935-943.
[Jones 1995] Jones, C.E.; Fleming, T.M.; Cowan, D.A.; Littlechild, J.A.; Piper, P.W. The phosphoglycerate kinase and glyceraldehyde-3-phosphate dehydrogenase genes from the thermophilic archaeon Sulfolobus solfataricus overlap by 8-bp. Isolation, sequencing of the genes and expression in Escherichia coli (1995), Eur. J. Biochem., 233, 800-808.
[Fleming 1998] Fleming, T.M.; Jones, C.E.; Piper, P.W.; Cowan, D.A.; Isupov, M.N.; Littlechild, J.A. Characterization, crystallization and preliminary X-ray investigation of glyceraldehyde-3-phosphate dehydrogenase from the hyperthermophilic archaeon Sulfolobus solfataricus (1998), Acta Crystallogr. Sect. D, 54, 671-674.
[Lee 2013] Lee, W.H.; Kim, M.D.; Jin, Y.S.; Seo, J.H. Engineering of NADPH regenerators in Escherichia coli for enhanced biotransformation (2013), Appl. Microbiol. Biotechnol., 97, 2761-2772.
[Erales 2011] Erales, J.; Mekhalfi, M.; Woudstra, M.; Gontero, B. Molecular mechanism of NADPH-glyceraldehyde-3-phosphate dehydrogenase regulation through the C-terminus of CP12 in Chlamydomonas reinhardtii (2011), Biochemistry, 50, 2881-2888.
[Matta 2010] Matta, S.K.; Agarwal, S.; Bhatnagar, R. Surface localized and extracellular glyceraldehyde-3-phosphate dehydrogenase of Bacillus anthracis is a plasminogen binding protein (2010), Biochim. Biophys. Acta, 1804, 2111-2120.
[Ito 2012] Ito, F.; Chishiki, H.; Fushinobu, S.; Wakagi, T. Comparative analysis of two glyceraldehyde-3-phosphate dehydrogenases from a thermoacidophilic archaeon, Sulfolobus tokodaii (2012), FEBS Lett., 586, 3097-3103.
[Matsubara 2011] Matsubara, K.; Yokooji, Y.; Atomi, H.; Imanaka, T. Biochemical and genetic characterization of the three metabolic routes in Thermococcus kodakarensis linking glyceraldehyde 3-phosphate and 3-phosphoglycerate (2011), Mol. Microbiol., 81, 1300-1312.
[Yu 1994] Yu, J.P.; Ladapo, J.; Whitman, W.B. Pathway of glycogen metabolism in Methanococcus maripaludis (1994), J. Bacteriol., 176, 325-332.
[Wang 2013] Wang, Y.; San, K.Y.; Bennett, G.N. Improvement of NADPH bioavailability in Escherichia coli by replacing NAD+-dependent glyceraldehyde-3-phosphate dehydrogenase GapA with NADP+-dependent GapB from Bacillus subtilis and addition of NAD kinase (2013), J. Ind. Microbiol. Biotechnol., 40, 1449-1460 .
[Mekhalfi 2014] Mekhalfi, M.; Puppo, C.; Avilan, L.; Lebrun, R.; Mansuelle, P.; Maberly, S.C.; Gontero, B. Glyceraldehyde-3-phosphate dehydrogenase is regulated by ferredoxin-NADP reductase in the diatom Asterionella formosa (2014), New Phytol., 203, 414-423 .
[Corpas 2021] Corpas, F.J.; Gonzalez-Gordo, S.; Palma, J.M. Nitric oxide and hydrogen sulfide modulate the NADPH-generating enzymatic system in higher plants (2021), J. Exp. Bot., 72, 830-847 .
[Khan 2020] Khan, A.; Wang, Z.; Xu, K.; Li, L.; He, L.; Hu, H.; Wang, G. Validation of an enzyme-driven model explaining photosynthetic rate responses to limited nitrogen in crop plants (2020), Front. Plant Sci., 11, 533341 .